Japanese encephalitis vaccine (JAN)
KEGG drug D05313
Also called: Freeze-dried japanese encephalitis vaccine (JAN); Ixiaro (TN)

## Efficacy
- Active immunization (Japanese encephalitis)

## Interactions
- Drug interaction

## Classification
- Anatomical Therapeutic Chemical (ATC) classification > J ANTIINFECTIVES FOR SYSTEMIC USE > J07 VACCINES > J07B VIRAL VACCINES > J07BA Encephalitis vaccines > J07BA02 Encephalitis, Japanese, inactivated, whole virus
- USP drug classification > Immunological Agents > Vaccines > Japanese Encephalitis > Japanese Encephalitis Vaccine for Intramuscular Administration
- Therapeutic category of drugs in Japan > 6  Agents against pathologic organisms and parasites > 63  Biological preparations > 631  Vaccines > 6313  Viral vaccines
- New drug approvals in Europe [br08329.html] > European public assessment reports (EPAR) authorised medicine
- New drug approvals in Japan [br08318.html] > Drugs with new active ingredients

## Comment
- Therapeutic category: 6313
- ATC code: J07BA02
- Product: D05313<JP/US>

## Cross-references
- PubChem: 17398274
